probable outer membrane protein precursor (PA2837); also called opmA

Organism: Pseudomonas aeruginosa PAO1
Location: Outer Membrane
General function: transport
Specific function: transporter activity, lipid binding

Gene Ontology:
Component: membrane
Function: transporter activity; lipid binding
Process: transport